Reaction: 3 Hydroxyphenylpentanoyl CoA = Phenyl pent 2 enoyl CoA + H2O
Not balanced or not checked.
Compounds:
- 3 Hydroxyphenylpentanoyl CoA (MNXM1091834; biggM:3hpptcoa)
- Phenyl pent 2 enoyl CoA (MNXM1094025; biggM:ppt2coa)
- H2O (WATER; mnx:WATER), H2O, charge 0, SMILES [H]O[H]

The same reaction in each source database:
- BiGG: 3 Hydroxyphenylpentanoyl CoA = H2O H2O + Phenyl pent 2 enoyl CoA

Names: 3 hydroxyacyl CoA dehydratase 3 hydroxyphenylpentanoyl CoA

Source identifiers: BiGG ECOAH21
MetaNetX MNXR156095
